# quinol:coenzyme-F420 oxidoreductase
KEGG reaction R10572

## Equation
Hydroquinone + Coenzyme F420 <=> Quinone + Reduced coenzyme F420

## Compounds
- Coenzyme F420 (C00876, C29H36N5O18P)
- Reduced coenzyme F420 (C01080, C29H38N5O18P)
- Quinone (C15602)
- Hydroquinone (C15603)

## Substrate-product pairs
- Coenzyme F420 / Reduced coenzyme F420 (RC02628)

## Enzymes
- F420H2:quinone oxidoreductase (EC 1.1.98.4)

## Cross-references
- RHEA: 39666
